olivetol biosynthesis

Organism: Arabidopsis thaliana
Source: AraCyc PMN 17

Steps:
1. 2 H+ + hexanoyl-CoA + 3 malonyl-CoA => tetraketide 2-pyrone + 4 coenzyme A + 3 CO2 (EC 2.3.1; RXN-10689)
   no enzyme is linked to this step in the database
2. hexanoyl-CoA + 2 malonyl-CoA + H2O => triketide 2-pyrone + 3 coenzyme A + 2 CO2 + OH- (EC 2.3.1; RXN-10688)
   enzyme: 4-hydroxy-6-pentyl-2-pyrone synthase, encoded by PKSA (AT1G02050), PKSB (AT4G34850); evidence: PMID 20442277. Note: LAP5 (AT4G34850) and LAP6 (AT1G02050) belong to the type III polyketide synthase (PKS) superfamily. In vitro assay of the LAP5 and LAP6 recombinant proteins detected multiple enzyme activities, which however does not include naringenin chalcone synthase activity. The recombinant protein was shown to condense one molecule of 4-coumaroyl-CoA with 2 molecule of malonyl-CoA to form trans- and cis-bisnoryangonin. However bisnoryangonin has been reported as an enzymatic 'derailment' product (i.e., an incomplete biosynthetic product that detaches from the enzyme prior to completion of all the enzymatic steps). In addition, no presence of bisnoryangonin or its glycosides was detected in the Arabidopsis plants, indicating that bisnoryangonin is unlikely the in vivo physiological product of LAP5 and LAP6. The recombinant protein was also shown to catalyze condensation reactions using medium- and long-chain fatty acyl-CoA and malonyl-CoA as starter molecules, resulting in the formation of triketide (major products) and tetraketide (minor products) alpha-pyrone lipids. Again, pyrone lipids were not detected in Arabidopsis developing anthers, where LAP5 and LAP6 are supposed to express and function. As such, the physiological substrates and the biological functions of LAP5 and LAP6 remain unclear.
3. hexanoyl-CoA + 3 malonyl-CoA + 3 H+ => olivetol + 4 coenzyme A + 4 CO2 (EC 2.3.1; RXN-10687)
   no enzyme is linked to this step in the database
   follows step 1

Genes (3): LAP6, LAP5, AT4G00040

Identifier: PWY-6295
Pathway class: Terpenophenolic Biosynthesis

Summary:
Supporting evidence for this pathway in Arabidopsis thaliana col: Enzyme(s) that catalyzes one or more of the key reactions in this pathway were predicted in Arabidopsis thaliana col. Summary from MetaCyc:
